Regulated entity: SOX7
Type: protein
Organism: Homo sapiens
Identifier: Q9BT81
Protein name: Transcription factor SOX-7

Curated causal relations that act on it:
1. CHD8 (ATP-dependent chromatin remodeler CHD8) down-regulates the quantity of SOX7 by transcriptional regulation.
  Evidence (PMID 32839322; Mus musculus): Many of the most significantly up-regulated genes in Chd8+/− and Chd8−/− NPCs are involved in later stages of neuronal development, including Ascl1 [a central driver of neural reprogramming (29)], Dcx, Map2, Nefm, Neurod4, and Neurog1 (Fig. 2 E and F). Additionally, we found that Sox3 is derepressed in both Chd8+/− and Chd8−/− NPCs, and several other Sox TF members (Sox2, Sox7, and Sox11) became derepressed in the Chd8−/− cells